Curated chemical-gene interactions, Comparative Toxicogenomics Database
Organism: Sus scrofa

The compound results in increased expression of mRNA:
- IFIT1, IFNB1, IFNG, IL12B, IL1B, IL6, IRF7, ISG15 (PMID 27079946)

The compound results in increased expression of protein:
- RELA (PMID 27079946)

The compound binds to protein:
- TLR7 (PMID 27079946)

Interactions in context:
- 3-(4-methylphenylsulfonyl)-2-propenenitrile inhibits the reaction [the compound results in increased expression of IFIT1 mRNA] (PMID 27079946)
- Chloroquine inhibits the reaction [the compound results in increased expression of IFIT1 mRNA] (PMID 27079946)
- 3-(4-methylphenylsulfonyl)-2-propenenitrile inhibits the reaction [the compound results in increased expression of IFNB1 mRNA] (PMID 27079946)
- Chloroquine inhibits the reaction [the compound results in increased expression of IFNB1 mRNA] (PMID 27079946)
- 3-(4-methylphenylsulfonyl)-2-propenenitrile inhibits the reaction [the compound results in increased expression of IFNG mRNA] (PMID 27079946)
- Chloroquine inhibits the reaction [the compound results in increased expression of IFNG mRNA] (PMID 27079946)
- 3-(4-methylphenylsulfonyl)-2-propenenitrile inhibits the reaction [the compound results in increased expression of IL12B mRNA] (PMID 27079946)
- Chloroquine inhibits the reaction [the compound results in increased expression of IL12B mRNA] (PMID 27079946)
- 3-(4-methylphenylsulfonyl)-2-propenenitrile inhibits the reaction [the compound results in increased expression of IL1B mRNA] (PMID 27079946)
- Chloroquine inhibits the reaction [the compound results in increased expression of IL1B mRNA] (PMID 27079946)
- 3-(4-methylphenylsulfonyl)-2-propenenitrile inhibits the reaction [the compound results in increased expression of IL6 mRNA] (PMID 27079946)
- Chloroquine inhibits the reaction [the compound results in increased expression of IL6 mRNA] (PMID 27079946)
- 3-(4-methylphenylsulfonyl)-2-propenenitrile inhibits the reaction [the compound results in increased expression of IRF7 mRNA] (PMID 27079946)
- Chloroquine inhibits the reaction [the compound results in increased expression of IRF7 mRNA] (PMID 27079946)
- 3-(4-methylphenylsulfonyl)-2-propenenitrile inhibits the reaction [the compound results in increased expression of ISG15 mRNA] (PMID 27079946)
- Chloroquine inhibits the reaction [the compound results in increased expression of ISG15 mRNA] (PMID 27079946)
- 3-(4-methylphenylsulfonyl)-2-propenenitrile inhibits the reaction [the compound results in increased expression of RELA protein] (PMID 27079946)
- Chloroquine inhibits the reaction [the compound results in increased expression of RELA protein] (PMID 27079946)

Effects on cell and tissue processes:
- 3-(4-methylphenylsulfonyl)-2-propenenitrile inhibits the reaction [the compound results in increased positive regulation of NF-kappaB transcription factor activity], in Macrophages, Alveolar, Cells, Cultured (PMID 27079946)
- Chloroquine inhibits the reaction [the compound results in increased positive regulation of NF-kappaB transcription factor activity], in Macrophages, Alveolar, Cells, Cultured (PMID 27079946)
- the compound results in increased positive regulation of NF-kappaB transcription factor activity, in Macrophages, Alveolar, Cells, Cultured (PMID 27079946)
- 3-(4-methylphenylsulfonyl)-2-propenenitrile inhibits the reaction [the compound results in decreased RNA-templated viral transcription], in Macrophages, Alveolar, Cells, Cultured (PMID 27079946)
- Chloroquine inhibits the reaction [the compound results in decreased RNA-templated viral transcription], in Macrophages, Alveolar, Cells, Cultured (PMID 27079946)
- 3-(4-methylphenylsulfonyl)-2-propenenitrile inhibits the reaction [the compound results in increased suppression of viral release by host], in Macrophages, Alveolar, Cells, Cultured (PMID 27079946)
- Chloroquine inhibits the reaction [the compound results in increased suppression of viral release by host], in Macrophages, Alveolar, Cells, Cultured (PMID 27079946)
- the compound results in increased suppression of viral release by host, in Macrophages, Alveolar, Cells, Cultured (PMID 27079946)

Compound: SZU-101 (MeSH C000604281)
